# gga-miR-489-3p

Organism: Homo sapiens
Source: miRTarBase
Content: experimentally tested microRNA to target interactions; genes are those of the organism named

Repressed targets with strong evidence (1):
- SMAD3 (SMAD family member 3): Luciferase reporter assay; PMID 24786471
